Organism: Leptospira borgpetersenii serovar Hardjo-bovis (strain L550)

Sub-pathway: biotin from 7,8-diaminononanoate
Step 1 of 2: ATP-dependent dethiobiotin synthetase BioD, gene bioD (LBL_1412), UniProt Q051U4, EC 6.3.3.3
  (7R,8S)-7,8-diammoniononanoate + CO2 + ATP = (4R,5S)-dethiobiotin + ADP + phosphate + 3 H(+) [RHEA:15805]
  Cofactors: Mg(2+)
  Location: Cytoplasm
  Evidence for the pathway: by sequence model
Step 2 of 2: Biotin synthase, gene bioB (LBL_1414), UniProt Q051U2, EC 2.8.1.6
  (4R,5S)-dethiobiotin + (sulfur carrier)-SH + 2 reduced [2Fe-2S]-[ferredoxin] + 2 S-adenosyl-L-methionine = (sulfur carrier)-H + biotin + 2 5'-deoxyadenosine + 2 L-methionine + 2 oxidized [2Fe-2S]-[ferredoxin] [RHEA:22060]
  Cofactors: [4Fe-4S] cluster, [2Fe-2S] cluster
  Evidence for the pathway: by sequence model

Pathway: biotin biosynthesis (cofactor biosynthesis) in Leptospira borgpetersenii serovar Hardjo-bovis (strain L550).
